Cevimeline M1 Saliva Excretion Action Pathway (SMP0126680, PW128284)

Organism: Homo sapiens
Category: Metabolite Pathway / Drug Action

Description
Cevimeline is a muscarinic agonist with parasympathomimetic activities that is used for the symptomatic treatment of dry mouth in patients with Sjögren's Syndrome. It is administered as an oral tablet and can be found under the brand name Evoxac. Cevimeline is a parasympathomimetic agent that act as an agonist at the muscarinic acetylcholine receptors M1 and M3. Muscarinic agonists in sufficient dosage can increase secretion of exocrine glands, such as salivary and sweat glands and increase tone of the smooth muscle in the gastrointestinal and urinary tracts. The M1 receptors are common in secretory glands (exocrine glands such as salivary and sweat glands), and their activation results in an increase in secretion from the secretory glands. Therefore, as saliva excretion is increased, the symptoms of dry mouth are relieved.

Proteins
Inositol 1,4,5-trisphosphate receptor type 1 (ITPR1, Q14643); Protein kinase C alpha type (PRKCA, P17252); Voltage-dependent P/Q-type calcium channel subunit alpha-1A (CACNA1A, O00555); Voltage-dependent L-type calcium channel subunit beta-1 (CACNB1, Q02641); Voltage-dependent calcium channel subunit alpha-2/delta-2 (CACNA2D2, Q9NY47); Chloride intracellular channel protein 2 (CLIC2, O15247); Muscarinic acetylcholine receptor M1 (CHRM1, P11229); Phospholipase

Genes in the diagram
GNAQ, PLCB1

Compounds and other labels in the diagram
Activation; Calcium; Cevimeline; Chloride ion; diacylglycerol; Inositol 1,4,5-trisphosphate; Phosphatidylinositol 4,5-bisphosphate; Protein

References
PMID 29126136, PMID 15234277, PMID 11118617, PMID 10760467, PMID 9628581, PMID 7945203, PMID 7852357, PMID 7500840, PMID 11176968, PMID 10049321, PMID 8898206, PMID 1385409, PMID 1309651, PMID 7916667, PMID 9880589, PMID 10766861, PMID 10762351, PMID 9339381, PMID 22814392